Chromium
Bos taurus, Comparative Toxicogenomics Database, MeSH D002857

Chromium results in increased expression of protein:
- ALB (PMID 20579184)

Chromium results in decreased expression of protein:
- INS (PMID 20579184)

Chromium binds to protein:
- LTF (PMID 16936800)

Interactions in context:
- INS protein affects the transport of Chromium (PMID 14987854)

Effects on cell and tissue processes:
- Chromium affects positive regulation of male gonad development, in Genitalia, Male (PMID 24897786)
